Proposed model for the accumulation of BRCA1 complexes at DSB sites
HP1 regulates the localization of FANCJ at sites of DNA double‐strand breaks. Wenwen Wu, et al. Cancer Sci. 2016 Oct;107(10):1406-1415. PMC5084677, Figure 8

Proposed model for the accumulation of BRCA1 complexes at DSB sites. BRCA1 constitutes three distinct protein complexes with Abraxas/RAP80, FANCJ, and CtIP through its tandem BRCT domains. In response to DSBs, the RAP80 complex accumulates at chromatin regions flanking DSBs through RNF8/RNF168‐induced polyubiquitin chains. This accumulation fine tunes the length of ssDNA by suppressing excess DNA end resection and plays critical roles in S and G2 phase checkpoints. The 53BP1/RIF1 complex, which is recruited by the same RNF8/RNF168 pathway, mediates NHEJ. In contrast, FANCJ and CtIP are accumulated at the DSB through an alternative pathway involving HP1 interactions with Lys9‐methylated histone H3. The BRCA1 complexes in this pathway mediate HR. me, methylation; Ub, ubiquitin.

Automatic matches of the figure's words to Homo sapiens gene names (unchecked): RNF8, RNF168, BRCA1, BARD1, RIF1
